Protein complexes predicted from mass spectrometry experiments, hu.MAP 3.0, confidence level 3 of 6 (1 is the highest)
Organism: Homo sapiens
Each line gives the genes, then the name.

CCP110, OFD1, PCNT, CEP43, CSPP1, KIAA0753, CCDC14, C2CD3, CEP78, CCDC18, CEP350, TTLL5, MCM10, SPICE1, PIBF1, TBC1D31, CEP95, CCDC138, CEP20, CCDC77, CEP72, WRAP73, CEP131, SSX2IP, CCDC61 -> Complex 07800.1
PRPSAP2, PRPS1, LIPE, PRPSAP1, IVNS1ABP -> Complex 07801.1
HACD1, SLC15A1, SMIM20, SLC35G2 -> Complex 07802.1
ZNF888, ZNF449, ZNF354C -> Complex 07803.1
NRDC, TOP1, LUC7L -> Complex 07804.1
CHI3L2, PRSS8, TBC1D22A, TBC1D22B -> Complex 07805.1
HLA-DRB1, HLA-A, HLA-C, HLA-G, M6PR, CNNM3, SCARB1, NCSTN, LMF1, TMEM106C, TMEM106B, CDC50A -> Complex 07806.1
P36544, CLPP, DHRSX, ADI1, ADPRS -> Complex 07807.1
CSNK1G2, CSNK1G1, MS4A12 -> Complex 07808.1
STXBP1, STXBP2, STX19 -> Complex 07809.1
PTDSS1, VKORC1 -> Complex 07810.1
TCHH, NSMAF -> Complex 07811.1
OR2A4, UBL3, HPGD, EPHX2, PTK6, CYB5R2, TPRG1, KCTD4, TPPP3, SLC6A14 -> Complex 07812.1
HMMR, EML3, GLCCI1, SECISBP2L, SACK1D -> Complex 07813.1
WTAP, VIRMA, CBLL1, CBLL2 -> Complex 07814.1
PRRG1, NEDD4, STXBP4, HECW1, ILDR1, TMEM252, TMEM171, WBP1, NEDD4L, FAIM2, PRRG4, WWOX, HECW2 -> Complex 07815.1
FLII, LRRFIP1, TCEAL2, LRRFIP2 -> Complex 07816.1
DUSP11, MATR3, ELAVL1, HNRNPUL2, ZFR -> Complex 07817.1
RNASE1, SNRPA1, SUGP1 -> Complex 07818.1
PRAF2, MINDY2 -> Complex 07819.1
AKAP10, CASP2, P43356, KIF11, PDE4B, ABR, TOMM34, TSLIG3C, TSTD2, N4BP2, CASKIN2, ITPKC, UHRF2, NPAS1, PSD3 -> Complex 07820.1
INTS3, INIP -> Complex 07821.1
SCG5, ELMOD1, CHAC1 -> Complex 07822.1
MBD4, NET1, CCT8L2 -> Complex 07823.1
MCM2, P62805, MMS22L, TONSL -> Complex 07824.1
NME6, PIGY, MCAT, RCC1L -> Complex 07825.1
TMEM74, SPRTN -> Complex 07826.1
SLC10A7, CLEC12B, PKDCC, B4GALNT4, GPC2, TP53I13, COQ2 -> Complex 07827.1
NEMP1, RCC1, RANGAP1 -> Complex 07828.1
CNGA4, TRPM4 -> Complex 07829.1
ENPP1, PTPRK -> Complex 07830.1
KIF14, BLZF1, GORASP2, TMED7 -> Complex 07831.1
STYK1, IRF7, SENP1 -> Complex 07832.1
ARL6IP4, USP42, CWC25, DDX41 -> Complex 07833.1
METTL23, PRCC, PPWD1, SENP6, ZDBF2, PRPF19 -> Complex 07834.1
U2AF2, NKTR, SRSF11, SRSF1, SRSF9 -> Complex 07835.1
ANXA2, ACTN1, RAC3, RAP1B, RRAS2, RAB1A, RAP1A, GNAS, RAP2C -> Complex 07836.1
FKBP3, LASP1 -> Complex 07837.1
FOXO6, LNP1, HECTD4, FOXO3, PFKFB2, SRGAP2, SASH1, BRAF, HIVEP1, PTPN3, YWHAQ, CDC25B, YWHAB, SFN, HDAC4, YWHAG, YWHAE, DMTN, SPIRE1, FOXO1, TIAM1, FAM53B, SAMD4B, ANKRD34A, KIAA0930, PLEKHA7, CRTC1, DENND4A, SRGAP1, TBC1D1, PACS2, PTOV1, SH3RF3, PARD3, SPIRE2, BAD, SPATA13, ZNF395, PI4KB, ERRFI1, SAMD4A, HDAC5, IRS2 -> Complex 07838.1
TMX3, SFXN3 -> Complex 07839.1
